Organism: Alkalilimnicola ehrlichii (strain ATCC BAA-1101 / DSM 17681 / MLHE-1)

Sub-pathway: N-acetyl-alpha-D-glucosamine 1-phosphate from alpha-D-glucosamine 6-phosphate (route II)
Step 2 of 2: Bifunctional protein GlmU, gene glmU (Mlg_2867), UniProt Q0A4N0, EC 2.7.7.23, 2.3.1.157
  alpha-D-glucosamine 1-phosphate + acetyl-CoA = N-acetyl-alpha-D-glucosamine 1-phosphate + CoA + H(+) [RHEA:13725]
  N-acetyl-alpha-D-glucosamine 1-phosphate + UTP + H(+) = UDP-N-acetyl-alpha-D-glucosamine + diphosphate [RHEA:13509]
  Cofactors: Mg(2+)
  Location: Cytoplasm
  Evidence for the pathway: by sequence model

Sub-pathway: UDP-N-acetyl-alpha-D-glucosamine from N-acetyl-alpha-D-glucosamine 1-phosphate
Step 1 of 1: Bifunctional protein GlmU, gene glmU (Mlg_2867), UniProt Q0A4N0, EC 2.7.7.23, 2.3.1.157
  alpha-D-glucosamine 1-phosphate + acetyl-CoA = N-acetyl-alpha-D-glucosamine 1-phosphate + CoA + H(+) [RHEA:13725]
  N-acetyl-alpha-D-glucosamine 1-phosphate + UTP + H(+) = UDP-N-acetyl-alpha-D-glucosamine + diphosphate [RHEA:13509]
  Cofactors: Mg(2+)
  Location: Cytoplasm
  Evidence for the pathway: by sequence model

Pathway: UDP-N-acetyl-alpha-D-glucosamine biosynthesis (nucleotide-sugar biosynthesis) in Alkalilimnicola ehrlichii (strain ATCC BAA-1101 / DSM 17681 / MLHE-1).
